DDR1 (discoidin domain receptor tyrosine kinase 1)
Homo sapiens, PhosphoSitePlus kinase-substrate dataset

Notation: residue and position, then seven residues on each side, with modifiable residues in lower case

Substrates (1):
- DDR1 (discoidin domain receptor tyrosine kinase 1): Y569 PQNSVPHyAEADIVT (in vitro); Y586 GVTGGNTyAVPALPP (in vitro)
